EC 6.3.2.53: UDP-N-acetylmuramoyl-L-alanine--L-glutamate ligase

Other names: UDP-MurNAc-L-Ala-L-Glu synthetase; UDP-N-acetyl-alpha-D-muramoyl-L-alanyl-L-glutamate synthetase
Class: Ligases (EC 6.-.-.-) > Forming carbon-nitrogen bonds (EC 6.3.-.-) > Acid--amino-acid ligases (peptide synthases) (EC 6.3.2.-)
Reaction catalysed:
- UDP-N-acetyl-alpha-D-muramoyl-L-alanine + L-glutamate + ATP = UDP-N-acetyl-alpha-D-muramoyl-L-alanyl-L-glutamate + ADP + phosphate + H(+)
Rhea reactions: UDP-N-acetyl-alpha-D-muramoyl-L-alanine + L-glutamate + ATP = UDP-N-acetyl-alpha-D-muramoyl-L-alanyl-L-glutamate + ADP + phosphate + H(+) (RHEA:58816)
Comments:
- The enzyme, characterized from the bacterium Xanthomonas oryzae, catalyzes the ligation of a terminal L-glutamate to UDP-N-acetyl-alpha-D-muramoyl-L-alanine.
- The combined activity of this enzyme and EC 5.1.1.23 provides an alternative route for incorporating D-glutamate into peptidoglycan, replacing the more common combination of EC 5.1.1.3 and EC 6.3.2.9.
Pathways recorded on its proteins:
- Cell wall biogenesis; peptidoglycan biosynthesis (10)

Swiss-Prot proteins (10 in 10 organisms):
- Micromonospora sp. (strain ATCC 39149 / NRRL 15099 / SCC 1413): murD2 (C4RJF7)
- Salinispora tropica (strain ATCC BAA-916 / DSM 44818 / JCM 13857 / NBRC 105044 / CNB-440): murD2 (A4X981)
- Xanthomonas campestris pv. campestris (strain 8004): murD2 (Q4UWX9)
- Xanthomonas campestris pv. campestris (strain ATCC 33913 / DSM 3586 / NCPPB 528 / LMG 568 / P 25): murD2 (Q8P775)
- Xanthomonas citri pv. citri (strain 306): murD2 (Q8PII9)
- Xanthomonas euvesicatoria pv. vesicatoria (strain 85-10) (Xanthomonas campestris pv. vesicatoria): murD2 (Q3BR29)
- Xanthomonas oryzae pv. oryzae (strain KACC10331 / KXO85): murD2 (Q5H2Y1)
- Xanthomonas oryzae pv. oryzae (strain MAFF 311018): murD2 (Q2P5V2)
- Xylella fastidiosa (strain 9a5c): murD2 (Q9PEB0)
- Xylella fastidiosa (strain Temecula1 / ATCC 700964): murD2 (Q87EA7)
